# C1b-C1b:O1a+*-*+S0:C1b-C1b
KEGG reaction class RC01115 (atom-type changes at the reaction centre, the different atoms and the matched atoms)

[Substrate-product pairs]
- 3-Hydroxypropanoate / S,S-Dimethyl-beta-propiothetin
- S-Adenosyl-L-methionine / L-Homoserine

[Reactions]
- S,S-Dimethyl-beta-propiothetin + H2O <=> Dimethyl sulfide + 3-Hydroxypropanoate (R13452)
- S-Adenosyl-L-methionine + H2O <=> 5'-Methylthioadenosine + L-Homoserine (R00175)
